Lipoteichoic acid biosynthesis in Lactobacillus delbrueckii subsp. bulgaricus (strain ATCC 11842 / DSM 20081 / BCRC 10696 / JCM 1002 / NBRC 13953 / NCIMB 11778 / NCTC 12712 / WDCM 00102 / Lb 14)

Class: Cell wall biogenesis

Member: D-alanyl carrier protein, gene dltC (Ldb2146), UniProt Q1G852
  Location: Cytoplasm
  Function: Carrier protein involved in the D-alanylation of lipoteichoic acid (LTA). The loading of thioester-linked D-alanine onto DltC is catalyzed by D-alanine--D-alanyl carrier protein ligase DltA. The DltC-carried D-alanyl group is further transferred to cell membrane phosphatidylglycerol (PG) by forming an ester bond, probably catalyzed by DltD. D-alanylation of LTA plays an important role in modulating the properties of the cell wall in Gram-positive bacteria, influencing the net charge of the cell wall.
  Evidence for the pathway: by sequence model
